Hydrogen Peroxide (part 14 of 23)
Homo sapiens, Comparative Toxicogenomics Database, MeSH D006861

- Nicotinamide Mononucleotide inhibits the reaction [Hydrogen Peroxide results in decreased cell redox homeostasis], in Human Umbilical Vein Endothelial Cells (PMID 37640247)
- Ozone inhibits the reaction [Hydrogen Peroxide results in decreased cell redox homeostasis], in A549 Cells (PMID 27842206)
- Hydrogen Peroxide results in decreased cell-substrate adhesion, in Amniotic Fluid, Cells, Cultured (PMID 24717318)
- 2-aminoethyl diphenylborinate inhibits the reaction [Hydrogen Peroxide promotes the reaction [[Cisplatin affects cellular calcium ion homeostasis] which results in increased abundance of Calcium]], in Brain, Cell Line, Tumor (PMID 35395232)
- 2-aminoethyl diphenylborinate inhibits the reaction [Hydrogen Peroxide promotes the reaction [[Eicosapentaenoic Acid affects cellular calcium ion homeostasis] which results in increased abundance of Calcium]], in Brain, Cell Line, Tumor (PMID 35395232)
- 2-aminoethyl diphenylborinate inhibits the reaction [Hydrogen Peroxide promotes the reaction [Eicosapentaenoic Acid promotes the reaction [[Cisplatin affects cellular calcium ion homeostasis] which results in increased abundance of Calcium]]], in Brain, Cell Line, Tumor (PMID 35395232)
- Hydrogen Peroxide affects cellular calcium ion homeostasis, in Hep G2 Cells (PMID 30316844)
- Hydrogen Peroxide promotes the reaction [[Cisplatin affects cellular calcium ion homeostasis] which results in increased abundance of Calcium], in Brain, Cell Line, Tumor (PMID 35395232)
- Hydrogen Peroxide promotes the reaction [[Eicosapentaenoic Acid affects cellular calcium ion homeostasis] which results in increased abundance of Calcium], in Brain, Cell Line, Tumor (PMID 35395232)
- Hydrogen Peroxide promotes the reaction [Eicosapentaenoic Acid promotes the reaction [[Cisplatin affects cellular calcium ion homeostasis] which results in increased abundance of Calcium]], in Brain, Cell Line, Tumor (PMID 35395232)
- EUK-172 inhibits the reaction [[Hydrogen Peroxide results in increased abundance of Reactive Oxygen Species] which results in increased cellular lipid catabolic process], in Neuroepithelial Cells, Cell Line, Tumor (PMID 23041154)
- [Hydrogen Peroxide results in increased abundance of Reactive Oxygen Species] which results in increased cellular lipid catabolic process, in Neuroepithelial Cells, Cell Line, Tumor (PMID 23041154)
- 2-(1,3-benzodioxol-5-yl)-N-(5-methyl-4-(1-(2-methylbenzoyl)-2,3-dihydroindol-5-yl)-1,3-thiazol-2-yl)acetamide affects the reaction [BRD4 protein affects the reaction [Hydrogen Peroxide results in decreased cellular metabolic process]], in Trophoblasts, Cell Line, Transformed (PMID 33094643)
- 2-(1H-indol-3-yl)-3-pentylamino-maleimide inhibits the reaction [Hydrogen Peroxide results in decreased cellular metabolic process], in HL-60 Cells (PMID 15878276)
- 2-(2-amino-3-methoxyphenyl)-4H-1-benzopyran-4-one inhibits the reaction [Hydrogen Peroxide results in decreased cellular metabolic process], in Neurons, Cell Line, Tumor (PMID 34077701)
- 2-(4-morpholinyl)-8-phenyl-4H-1-benzopyran-4-one inhibits the reaction [Acetylcysteine inhibits the reaction [Hydrogen Peroxide results in decreased cellular metabolic process]], in Retinal Pigment Epithelium, Cell Line (PMID 31157476)
- 2-(4-morpholinyl)-8-phenyl-4H-1-benzopyran-4-one inhibits the reaction [kahweol inhibits the reaction [Hydrogen Peroxide results in decreased cellular metabolic process]], in Neurons, Cell Line, Tumor (PMID 31306736)
- 2-(4-morpholinyl)-8-phenyl-4H-1-benzopyran-4-one inhibits the reaction [luteolin-7-glucoside inhibits the reaction [Hydrogen Peroxide results in decreased cellular metabolic process]], in Retinal Pigment Epithelium, Cell Line (PMID 31157476)
- 3-methyladenine inhibits the reaction [Hydrogen Peroxide results in decreased cellular metabolic process], in Placenta, Cell Line, Transformed (PMID 32043704)
- 9-phenanthrol inhibits the reaction [Hydrogen Peroxide results in decreased cellular metabolic process], in Human Umbilical Vein Endothelial Cells (PMID 28214884)
- Acetylcysteine inhibits the reaction [Hydrogen Peroxide results in decreased cellular metabolic process], in Retinal Pigment Epithelium, Cell Line (PMID 31157476)
- Acetylcysteine inhibits the reaction [Hydrogen Peroxide results in decreased cellular metabolic process], in Umbilical Cord, Blood, Mesenchymal Stem Cells (PMID 31313457)
- Acetylcysteine inhibits the reaction [Hydrogen Peroxide results in decreased cellular metabolic process], in Retinal Ganglion Cells, Cell Line, Transformed (PMID 32980322)
- Acetylcysteine inhibits the reaction [Hydrogen Peroxide results in decreased cellular metabolic process], in HL-60 Cells (PMID 15878276)
- AKT1 protein modified form affects the reaction [ATM protein affects the reaction [N-(oxo-5,6-dihydrophenanthridin-2-yl)-N,N-dimethylacetamide hydrochloride inhibits the reaction [Hydrogen Peroxide results in decreased cellular metabolic process]]], in HeLa Cells (PMID 30296409)
- allyl sulfide inhibits the reaction [Hydrogen Peroxide results in decreased cellular metabolic process], in Hep G2 Cells (PMID 33847444)
- alpha-Tocopherol inhibits the reaction [Hydrogen Peroxide results in decreased cellular metabolic process], in HaCaT Cells (PMID 36058301)
- alpha-Tocopherol inhibits the reaction [[Hydrogen Peroxide results in decreased cellular metabolic process] which results in increased lactate dehydrogenase activity], in HaCaT Cells, Extracellular Fluid (PMID 36058301)
- Ascorbic Acid inhibits the reaction [Hydrogen Peroxide results in decreased cellular metabolic process], in Fibroblasts, Cells, Cultured (PMID 28285367)
- Ascorbic Acid inhibits the reaction [Hydrogen Peroxide results in decreased cellular metabolic process], in A549 Cells (PMID 35478211)
- astaxanthine inhibits the reaction [Hydrogen Peroxide results in decreased cellular metabolic process], in Adipose Tissue, Mesenchymal Stem Cells, Cells, Cultured (PMID 33212048)
- ATM protein affects the reaction [N-(oxo-5,6-dihydrophenanthridin-2-yl)-N,N-dimethylacetamide hydrochloride inhibits the reaction [Hydrogen Peroxide results in decreased cellular metabolic process]], in Cervix Uteri, Cell Line, Tumor (PMID 30296409)
- ATM protein affects the reaction [N-(oxo-5,6-dihydrophenanthridin-2-yl)-N,N-dimethylacetamide hydrochloride inhibits the reaction [Hydrogen Peroxide results in decreased cellular metabolic process]], in HeLa Cells (PMID 30296409)
- ATM protein affects the reaction [N-(oxo-5,6-dihydrophenanthridin-2-yl)-N,N-dimethylacetamide hydrochloride inhibits the reaction [Hydrogen Peroxide results in decreased cellular metabolic process]], in MCF-7 Cells (PMID 30296409)
- BRD4 protein affects the reaction [Hydrogen Peroxide results in decreased cellular metabolic process], in Trophoblasts, Cell Line, Transformed (PMID 33094643)
- BRD4 protein promotes the reaction [Hydrogen Peroxide results in decreased cellular metabolic process], in Trophoblasts, Cell Line, Transformed (PMID 33094643)
- dendrobine inhibits the reaction [Hydrogen Peroxide results in decreased cellular metabolic process], in HaCaT Cells (PMID 36058301)
- dendrobine inhibits the reaction [[Hydrogen Peroxide results in decreased cellular metabolic process] which results in increased lactate dehydrogenase activity], in HaCaT Cells, Extracellular Fluid (PMID 36058301)
- formononetin inhibits the reaction [Hydrogen Peroxide results in decreased cellular metabolic process], in Neurons, Cell Line, Tumor (PMID 34077701)
- Glutathione inhibits the reaction [Hydrogen Peroxide results in decreased cellular metabolic process], in A549 Cells (PMID 35478211)
- [GYY 4137 results in increased abundance of Hydrogen Sulfide] inhibits the reaction [Hydrogen Peroxide results in decreased cellular metabolic process], in Endothelial Cells, Cell Line (PMID 26422756)
- HGF protein inhibits the reaction [Hydrogen Peroxide results in decreased cellular metabolic process], in Umbilical Cord, Blood, Mesenchymal Stem Cells (PMID 31313457)
- Hydrogen Peroxide results in decreased cellular metabolic process, in Neurons, Cell Line, Tumor (PMID 30625984, 31173752, 31306736)
- Hydrogen Peroxide results in decreased cellular metabolic process, in Human Umbilical Vein Endothelial Cells (PMID 28214884, 31054354, 37648050)
- Hydrogen Peroxide results in decreased cellular metabolic process, in HeLa Cells (PMID 30296409, 31066958)
- Hydrogen Peroxide results in decreased cellular metabolic process, in Cervix Uteri, Cell Line, Tumor (PMID 30296409)
- Hydrogen Peroxide results in decreased cellular metabolic process, in MCF-7 Cells (PMID 30296409)
- Hydrogen Peroxide results in decreased cellular metabolic process, in Retinal Pigment Epithelium, Cell Line (PMID 31157476)
- Hydrogen Peroxide results in decreased cellular metabolic process, in Umbilical Cord, Blood, Mesenchymal Stem Cells (PMID 31313457)
- Hydrogen Peroxide results in decreased cellular metabolic process, in Placenta, Cell Line, Transformed (PMID 32043704)
- Hydrogen Peroxide results in decreased cellular metabolic process, in Fibroblasts, Cells, Cultured (PMID 28285367)
- Hydrogen Peroxide results in decreased cellular metabolic process, in Endothelial Cells, Cell Line (PMID 26422756)
- Hydrogen Peroxide results in decreased cellular metabolic process, in Myoblasts, Cells, Cultured (PMID 22108603)
- Hydrogen Peroxide results in decreased cellular metabolic process, in Muscle Fibers, Skeletal, Cells, Cultured (PMID 22108603)
- Hydrogen Peroxide results in decreased cellular metabolic process, in Odontoblasts, Cell Line (PMID 33248029)
- Hydrogen Peroxide results in decreased cellular metabolic process, in Adipose Tissue, Mesenchymal Stem Cells, Cells, Cultured (PMID 33212048)
- Hydrogen Peroxide results in decreased cellular metabolic process, in Retinal Ganglion Cells, Cell Line, Transformed (PMID 32980322)
- Hydrogen Peroxide results in decreased cellular metabolic process, in Trabecular Meshwork, Cells, Cultured (PMID 33522089)
- Hydrogen Peroxide results in decreased cellular metabolic process, in Hep G2 Cells (PMID 20433247, 33847444, 36880193)
- Hydrogen Peroxide results in decreased cellular metabolic process, in Retinal Pigment Epithelium, Cells, Cultured (PMID 32334435)
- Hydrogen Peroxide results in decreased cellular metabolic process, in Liver, Cell Line (PMID 35202708)
- Hydrogen Peroxide results in decreased cellular metabolic process, in A549 Cells (PMID 35478211)
- Hydrogen Peroxide results in decreased cellular metabolic process, in HaCaT Cells (PMID 36058301)
- Hydrogen Peroxide results in decreased cellular metabolic process, in Skin, Cells, Cultured (PMID 36093949)
- Hydrogen Peroxide results in decreased cellular metabolic process, in HL-60 Cells (PMID 15878276)
- Hydrogen Peroxide results in decreased cellular metabolic process, in Stomach, Epithelial Cells, Cell Line (PMID 37121742)
- Hydrogen Peroxide results in decreased cellular metabolic process, in Amniotic Fluid, Cells, Cultured (PMID 24717318)
- Hydrogen Peroxide results in decreased cellular metabolic process, in Trophoblasts, Cell Line, Transformed (PMID 33094643)
- [Hydrogen Peroxide results in decreased cellular metabolic process] which results in increased lactate dehydrogenase activity, in HaCaT Cells, Extracellular Fluid (PMID 36058301)
- Hydrogen Peroxide results in increased cellular metabolic process, in Placenta, Trophoblasts, Cell Line, Tumor (PMID 34302491)
- IKBKG protein affects the reaction [N-(oxo-5,6-dihydrophenanthridin-2-yl)-N,N-dimethylacetamide hydrochloride inhibits the reaction [Hydrogen Peroxide results in decreased cellular metabolic process]], in Cervix Uteri, Cell Line, Tumor (PMID 30296409)
- IKBKG protein affects the reaction [N-(oxo-5,6-dihydrophenanthridin-2-yl)-N,N-dimethylacetamide hydrochloride inhibits the reaction [Hydrogen Peroxide results in decreased cellular metabolic process]], in HeLa Cells (PMID 30296409)
- IKBKG protein affects the reaction [N-(oxo-5,6-dihydrophenanthridin-2-yl)-N,N-dimethylacetamide hydrochloride inhibits the reaction [Hydrogen Peroxide results in decreased cellular metabolic process]], in MCF-7 Cells (PMID 30296409)
- (+)-JQ1 compound inhibits the reaction [Hydrogen Peroxide results in decreased cellular metabolic process], in Trophoblasts, Cell Line, Transformed (PMID 33094643)
- kahweol inhibits the reaction [Hydrogen Peroxide results in decreased cellular metabolic process], in Neurons, Cell Line, Tumor (PMID 31306736)
- KEAP1 protein affects the reaction [BRD4 protein affects the reaction [Hydrogen Peroxide results in decreased cellular metabolic process]], in Trophoblasts, Cell Line, Transformed (PMID 33094643)
- KISS1 protein affects the reaction [Hydrogen Peroxide results in decreased cellular metabolic process], in Placenta, Cell Line, Transformed (PMID 32043704)
- Liraglutide inhibits the reaction [Hydrogen Peroxide results in decreased cellular metabolic process], in Neurons, Cell Line, Tumor (PMID 31173752)
- luteolin-7-glucoside inhibits the reaction [Hydrogen Peroxide results in decreased cellular metabolic process], in Retinal Pigment Epithelium, Cell Line (PMID 31157476)
- MTOR protein affects the reaction [N-(oxo-5,6-dihydrophenanthridin-2-yl)-N,N-dimethylacetamide hydrochloride inhibits the reaction [Hydrogen Peroxide results in decreased cellular metabolic process]], in Cervix Uteri, Cell Line, Tumor (PMID 30296409)
- MTOR protein affects the reaction [N-(oxo-5,6-dihydrophenanthridin-2-yl)-N,N-dimethylacetamide hydrochloride inhibits the reaction [Hydrogen Peroxide results in decreased cellular metabolic process]], in HeLa Cells (PMID 30296409)
- MTOR protein affects the reaction [N-(oxo-5,6-dihydrophenanthridin-2-yl)-N,N-dimethylacetamide hydrochloride inhibits the reaction [Hydrogen Peroxide results in decreased cellular metabolic process]], in MCF-7 Cells (PMID 30296409)
- NFE2L2 protein affects the reaction [dendrobine inhibits the reaction [Hydrogen Peroxide results in decreased cellular metabolic process]], in HaCaT Cells (PMID 36058301)
- NFE2L2 protein affects the reaction [formononetin inhibits the reaction [Hydrogen Peroxide results in decreased cellular metabolic process]], in Neurons, Cell Line, Tumor (PMID 34077701)
- NFE2L2 protein affects the reaction [Hydrogen Peroxide results in decreased cellular metabolic process], in HaCaT Cells (PMID 36058301)
- NFE2L2 protein affects the reaction [kahweol inhibits the reaction [Hydrogen Peroxide results in decreased cellular metabolic process]], in Neurons, Cell Line, Tumor (PMID 31306736)
- nitroxoline inhibits the reaction [Hydrogen Peroxide results in decreased cellular metabolic process], in Neurons, Cell Line, Tumor (PMID 31638783)
- N-(oxo-5,6-dihydrophenanthridin-2-yl)-N,N-dimethylacetamide hydrochloride inhibits the reaction [Hydrogen Peroxide results in decreased cellular metabolic process], in Cervix Uteri, Cell Line, Tumor (PMID 30296409)
- N-(oxo-5,6-dihydrophenanthridin-2-yl)-N,N-dimethylacetamide hydrochloride inhibits the reaction [Hydrogen Peroxide results in decreased cellular metabolic process], in HeLa Cells (PMID 30296409)
- N-(oxo-5,6-dihydrophenanthridin-2-yl)-N,N-dimethylacetamide hydrochloride inhibits the reaction [Hydrogen Peroxide results in decreased cellular metabolic process], in MCF-7 Cells (PMID 30296409)
- olaparib inhibits the reaction [Hydrogen Peroxide results in decreased cellular metabolic process], in Cervix Uteri, Cell Line, Tumor (PMID 30296409)
- PARP1 protein affects the reaction [Hydrogen Peroxide results in decreased cellular metabolic process], in Cervix Uteri, Cell Line, Tumor (PMID 30296409)
- Phosphocreatine inhibits the reaction [Hydrogen Peroxide results in decreased cellular metabolic process], in Human Umbilical Vein Endothelial Cells (PMID 37648050)
- PRDX6 protein inhibits the reaction [Hydrogen Peroxide results in decreased cellular metabolic process], in Hippocampus, Cell Line, Transformed (PMID 26447207)
- Propolis inhibits the reaction [Hydrogen Peroxide results in decreased cellular metabolic process], in Hep G2 Cells (PMID 33847444)
- [pyrazolanthrone co-treated with 2-(2-amino-3-methoxyphenyl)-4H-1-benzopyran-4-one co-treated with SB 203580] inhibits the reaction [Hydrogen Peroxide results in decreased cellular metabolic process], in Neurons, Cell Line, Tumor (PMID 34077701)
- pyrazolanthrone inhibits the reaction [Hydrogen Peroxide results in decreased cellular metabolic process], in Neurons, Cell Line, Tumor (PMID 34077701)
- Resveratrol inhibits the reaction [Hydrogen Peroxide results in decreased cellular metabolic process], in Neurons, Cell Line, Tumor (PMID 31638783)
- Resveratrol inhibits the reaction [Hydrogen Peroxide results in decreased cellular metabolic process], in Retinal Pigment Epithelium, Cells, Cultured (PMID 32334435)
- SB 203580 inhibits the reaction [Hydrogen Peroxide results in decreased cellular metabolic process], in Neurons, Cell Line, Tumor (PMID 34077701)
- SB 203580 inhibits the reaction [kahweol inhibits the reaction [Hydrogen Peroxide results in decreased cellular metabolic process]], in Neurons, Cell Line, Tumor (PMID 31306736)
- SNAI2 protein affects the reaction [Hydrogen Peroxide results in decreased cellular metabolic process], in Trabecular Meshwork, Cells, Cultured (PMID 33522089)
- SNAI2 protein inhibits the reaction [SNHG3 mRNA affects the reaction [Hydrogen Peroxide results in decreased cellular metabolic process]], in Trabecular Meshwork, Cells, Cultured (PMID 33522089)
- SNHG3 mRNA affects the reaction [Hydrogen Peroxide results in decreased cellular metabolic process], in Trabecular Meshwork, Cells, Cultured (PMID 33522089)
- swietenine inhibits the reaction [Hydrogen Peroxide results in decreased cellular metabolic process], in Hep G2 Cells (PMID 36880193)
- TGFB1 protein inhibits the reaction [Hydrogen Peroxide results in decreased cellular metabolic process], in Retinal Ganglion Cells, Cell Line, Transformed (PMID 32980322)
- Thioctic Acid inhibits the reaction [Hydrogen Peroxide results in decreased cellular metabolic process], in Hep G2 Cells (PMID 36880193)
- TRPM2 protein promotes the reaction [Hydrogen Peroxide results in decreased cellular metabolic process], in Neurons, Cell Line, Tumor (PMID 30625984)
- TRPM4 protein affects the reaction [Hydrogen Peroxide results in decreased cellular metabolic process], in Human Umbilical Vein Endothelial Cells (PMID 28214884)
- valspodar promotes the reaction [Hydrogen Peroxide results in decreased cellular metabolic process], in A549 Cells (PMID 35478211)
- veliparib inhibits the reaction [Hydrogen Peroxide results in decreased cellular metabolic process], in Cervix Uteri, Cell Line, Tumor (PMID 30296409)
- verlukast promotes the reaction [Hydrogen Peroxide results in decreased cellular metabolic process], in A549 Cells (PMID 35478211)
- Wortmannin inhibits the reaction [formononetin inhibits the reaction [Hydrogen Peroxide results in decreased cellular metabolic process]], in Neurons, Cell Line, Tumor (PMID 34077701)
- Wortmannin inhibits the reaction [Liraglutide inhibits the reaction [Hydrogen Peroxide results in decreased cellular metabolic process]], in Neurons, Cell Line, Tumor (PMID 31173752)
- [Acetylcysteine results in increased cellular oxidant detoxification] inhibits the reaction [Coumestrol results in increased abundance of Hydrogen Peroxide], in Mammary Glands, Human, Cell Line, Tumor (PMID 28986287)
- [GYY 4137 results in increased abundance of Hydrogen Sulfide] inhibits the reaction [Hydrogen Peroxide affects cellular respiration], in Endothelial Cells, Cell Line, Mitochondria (PMID 26422756)
- Hydrogen Peroxide affects cellular respiration, in Endothelial Cells, Cell Line, Mitochondria (PMID 26422756)
- Acetylcysteine inhibits the reaction [Hydrogen Peroxide results in increased cellular response to DNA damage stimulus], in HeLa Cells (PMID 28343997)
- Acetylcysteine inhibits the reaction [Hydrogen Peroxide results in increased cellular response to DNA damage stimulus], in Stomach, Cell Line, Tumor (PMID 31715134)
- Acetylcysteine inhibits the reaction [[Hydrogen Peroxide results in increased cellular response to DNA damage stimulus] which affects organelle inheritance], in HeLa Cells (PMID 28343997)
- Cacodylic Acid analog promotes the reaction [Hydrogen Peroxide results in increased cellular response to DNA damage stimulus], in Urothelium, Cell Line, Transformed (PMID 23994116)
- CAT promoter SNP inhibits the reaction [Hydrogen Peroxide results in increased cellular response to DNA damage stimulus], in Lymphocytes, Cells, Cultured (PMID 23325794)
- [CAT promoter SNP results in increased expression of CAT mRNA] inhibits the reaction [Hydrogen Peroxide results in increased cellular response to DNA damage stimulus], in Lymphocytes, Cells, Cultured (PMID 23325794)
- CAT protein affects the reaction [Hydrogen Peroxide results in increased cellular response to DNA damage stimulus], in HeLa Cells (PMID 28343997)
- CAT protein inhibits the reaction [[Hydrogen Peroxide results in increased cellular response to DNA damage stimulus] which affects organelle inheritance], in HeLa Cells (PMID 28343997)
- Hydrogen Peroxide results in decreased cellular response to DNA damage stimulus, in HeLa Cells (PMID 33709623)
- Hydrogen Peroxide results in decreased cellular response to DNA damage stimulus, in Hep G2 Cells (PMID 33709623)
- Hydrogen Peroxide results in increased cellular response to DNA damage stimulus, in HT29 Cells (PMID 23225440)
- Hydrogen Peroxide results in increased cellular response to DNA damage stimulus, in Epithelium, Cell Line, Tumor (PMID 23225440)
- Hydrogen Peroxide results in increased cellular response to DNA damage stimulus, in Lymphocytes, Cells, Cultured (PMID 23325794, 32107588)
- Hydrogen Peroxide results in increased cellular response to DNA damage stimulus, in Embryonic Structures, Lung, Fibroblasts, Cell Line (PMID 25127756)
- Hydrogen Peroxide results in increased cellular response to DNA damage stimulus, in HeLa Cells (PMID 20820627, 28343997, 33645215)
- Hydrogen Peroxide results in increased cellular response to DNA damage stimulus, in Caco-2 Cells (PMID 26856715)
- Hydrogen Peroxide results in increased cellular response to DNA damage stimulus, in Lung, Cell Line, Transformed (PMID 10986477)
- Hydrogen Peroxide results in increased cellular response to DNA damage stimulus, in Lung, Cell Line, Tumor (PMID 10986477)
- Hydrogen Peroxide results in increased cellular response to DNA damage stimulus, in Lymphocytes (PMID 24371453, 32220605)
- Hydrogen Peroxide results in increased cellular response to DNA damage stimulus, in Urothelium, Cell Line, Transformed (PMID 23994116)
- Hydrogen Peroxide results in increased cellular response to DNA damage stimulus, in Leukocytes (PMID 28400100, 32679257)
- Hydrogen Peroxide results in increased cellular response to DNA damage stimulus, in Liver, Cell Line, Tumor (PMID 29218508)
- Hydrogen Peroxide results in increased cellular response to DNA damage stimulus, in Hepatocytes, Cell Line, Tumor (PMID 29218508)
- Hydrogen Peroxide results in increased cellular response to DNA damage stimulus, in Hep G2 Cells (PMID 29218508)
- Hydrogen Peroxide results in increased cellular response to DNA damage stimulus, in Breast, Cell Line, Tumor (PMID 29277637)
- Hydrogen Peroxide results in increased cellular response to DNA damage stimulus, in Skin, Cell Line, Tumor (PMID 29262311, 30935903)
- Hydrogen Peroxide results in increased cellular response to DNA damage stimulus, in Neurons, Cell Line, Tumor (PMID 31306736)
- Hydrogen Peroxide results in increased cellular response to DNA damage stimulus, in Urothelium, Epithelial Cells, Cell Line, Transformed (PMID 23954263)
- Hydrogen Peroxide results in increased cellular response to DNA damage stimulus, in Stomach, Cell Line, Tumor (PMID 31715134)
- Hydrogen Peroxide results in increased cellular response to DNA damage stimulus, in Umbilical Cord, Blood, Mesenchymal Stem Cells (PMID 31313457)
- Hydrogen Peroxide results in increased cellular response to DNA damage stimulus, in HEK293 Cells (PMID 23940045)
- [Hydrogen Peroxide results in increased cellular response to DNA damage stimulus] which affects organelle inheritance, in HeLa Cells (PMID 28343997)
- [Hydrogen Peroxide results in increased cellular response to DNA damage stimulus] which results in increased abundance of 8-Hydroxy-2'-Deoxyguanosine, in HEK293 Cells (PMID 23940045)
- [Hydrogen Peroxide results in increased cellular response to DNA damage stimulus] which results in increased expression of H2AX protein, in HeLa Cells (PMID 28343997)
- indolo(3,2-b)carbazole inhibits the reaction [Hydrogen Peroxide results in increased cellular response to DNA damage stimulus], in Caco-2 Cells (PMID 26856715)
- [Inulin deficiency co-treated with oligofructose deficiency] inhibits the reaction [Hydrogen Peroxide results in increased cellular response to DNA damage stimulus], in HT29 Cells (PMID 23225440)
- [Inulin deficiency co-treated with oligofructose deficiency] inhibits the reaction [Hydrogen Peroxide results in increased cellular response to DNA damage stimulus], in Epithelium, Cell Line, Tumor (PMID 23225440)
- kahweol inhibits the reaction [Hydrogen Peroxide results in increased cellular response to DNA damage stimulus], in Neurons, Cell Line, Tumor (PMID 31306736)
- manganese chloride promotes the reaction [Hydrogen Peroxide results in increased cellular response to DNA damage stimulus], in HeLa Cells (PMID 20820627)
- myricetin inhibits the reaction [Hydrogen Peroxide results in increased cellular response to DNA damage stimulus], in Lymphocytes, Cells, Cultured (PMID 32107588)
- N,N,N',N'-tetrakis(2-pyridylmethyl)ethylenediamine promotes the reaction [Hydrogen Peroxide results in increased cellular response to DNA damage stimulus], in HeLa Cells (PMID 33645215)
- N-(oxo-5,6-dihydrophenanthridin-2-yl)-N,N-dimethylacetamide hydrochloride inhibits the reaction [Hydrogen Peroxide results in increased cellular response to DNA damage stimulus], in HeLa Cells (PMID 28343997)
- [OGG1 mutant form results in increased susceptibility to Hydrogen Peroxide] which results in increased cellular response to DNA damage stimulus, in Embryonic Structures, Lung, Fibroblasts, Cell Line (PMID 25127756)
- PARP1 protein affects the reaction [Hydrogen Peroxide results in increased cellular response to DNA damage stimulus], in Lung, Cell Line, Transformed (PMID 10986477)
- PARP1 protein affects the reaction [Hydrogen Peroxide results in increased cellular response to DNA damage stimulus], in Lung, Cell Line, Tumor (PMID 10986477)
- Plant Extracts inhibits the reaction [Hydrogen Peroxide results in increased cellular response to DNA damage stimulus], in Lymphocytes (PMID 24371453)
- sodium arsenite promotes the reaction [Hydrogen Peroxide results in increased cellular response to DNA damage stimulus], in Urothelium, Cell Line, Transformed (PMID 23994116)
- [sodium cyanate co-treated with Hydrogen Peroxide] results in increased cellular response to DNA damage stimulus, in Leukocytes (PMID 28400100)
- Decitabine affects the reaction [Doxorubicin affects the reaction [[Hydrogen Peroxide results in increased cellular response to hydrogen peroxide] which affects the expression of BIRC5 mRNA]], in Kidney, Cell Line, Tumor (PMID 26519223)
- Decitabine affects the reaction [Doxorubicin affects the reaction [[Hydrogen Peroxide results in increased cellular response to hydrogen peroxide] which results in decreased expression of HDAC1 protein]], in Kidney, Cell Line, Tumor (PMID 26519223)
- Decitabine affects the reaction [Doxorubicin affects the reaction [[Hydrogen Peroxide results in increased cellular response to hydrogen peroxide] which results in increased expression of ABCB1 mRNA]], in Kidney, Cell Line, Tumor (PMID 26519223)
- Decitabine affects the reaction [Doxorubicin affects the reaction [[Hydrogen Peroxide results in increased cellular response to hydrogen peroxide] which results in increased histone H3-K9 acetylation]], in Kidney, Cell Line, Tumor (PMID 26519223)
- Decitabine affects the reaction [[Hydrogen Peroxide results in increased cellular response to hydrogen peroxide] which affects the reaction and affects wound healing, spreading of cells], in Kidney, Cell Line, Tumor (PMID 26519223)
- Decitabine affects the reaction [[[Hydrogen Peroxide results in increased cellular response to hydrogen peroxide] which affects the susceptibility to Doxorubicin] which affects the expression of MBD4 mRNA], in Kidney, Cell Line, Tumor (PMID 26519223)
- Decitabine affects the reaction [[Hydrogen Peroxide results in increased cellular response to hydrogen peroxide] which results in decreased expression of MSH2 mRNA], in Kidney, Cell Line, Tumor (PMID 26519223)
